EC 3.2.2.2: inosine nucleosidase

Other names: inosinase
Class: Hydrolases (EC 3.-.-.-) > Glycosylases (EC 3.2.-.-) > Hydrolyzing N-glycosyl compounds (EC 3.2.2.-)
Reaction catalysed:
- inosine + H2O = hypoxanthine + D-ribose
Rhea reactions: inosine + H2O = hypoxanthine + D-ribose (RHEA:16657)
Cofactors recorded on its proteins: Ca(2+) (3)
Pathways recorded on its proteins:
- Purine metabolism; purine nucleoside salvage (2)

Swiss-Prot proteins (6 in 4 organisms):
- Arabidopsis thaliana (Mouse-ear cress): NSH3 (Q8RY23), URH1 (Q9SJM7), URH2 (Q8LAC4)
- Caenorhabditis elegans: Y43F8C.13 (Q9XWN7)
- Crithidia fasciculata: IUNH (Q27546)
- Leishmania major: NSNH (P83851)
